# CzrA - Clostridia-1

Organism: Clostridia-1
Source: RegPrecise 3
Regulator type: Transcription factor
Regulation mode: repressor
Genomes: Clostridium beijerincki NCIMB 8052 (2 genes); Clostridium perfringens ATCC 13124 (2 genes); Clostridium acetobutylicum ATCC 824 (2 genes); Clostridium novyi NT (2 genes); Clostridium botulinum A str. ATCC 3502 (2 genes); Clostridium kluyveri DSM 555 (1 genes); Clostridium butyricum 5521 (2 genes)
Most common sites: CATATGAACAGATGCTCATATG, CGTATGAACAGATATTCATATG, CATATGAACATATATTCATATG, CATATGAATATATGTTCAAATG, CATATGAACAATTATTCATACG, CATATGAACAATAACTCATATG

Regulated gene orthologs, most conserved first:
- cadA (Cadmium-transporting ATPase (EC 3.6.3.3)): 7 of 7 genomes (Cbei_1449, CPF_2587, CAC2241, NT01CX_1199, CBO0478, CKL_2303, CBY_3038)
- czrA (Transcriptional repressor of multiple metal-sensing, ArsR family): 6 of 7 genomes (Cbei_1448, CPF_2588, CAC2242, NT01CX_1198, CBO0477, CBY_3037)

Biological process: Zinc resistance; Nickel resistance; Copper resistance; Cobalt resistance; Cadmium resistance
Effector: Zinc ion, (Zn2+); Silver ion, (Ag+); Nickel ion, (Ni2+); Copper ion, (Cu2+); Cobalt ion, (Co2+); Cadmium, ion (Cd2+)
Regulator family: ArsR
